Norsanguinine
KEGG compound C12253

## Properties
- Formula: C15H17NO3
- Exact mass: 259.1208
- Mol weight: 259.30

## Cross-references
- PubChem: 14398
- KNApSAcK: C00028732
- NIKKAJI: J2.518.368A
